Organism: Homo sapiens
Source: miRTarBase
Content: experimentally tested microRNA to target interactions; genes are those of the organism named

Weak evidence from HITS-CLIP, PMID 19536157 (1):
- C10orf71 (chromosome 10 open reading frame 71)

Weak evidence from HITS-CLIP, PMID 21572407 (1):
- TMEM184B (transmembrane protein 184B)

Weak evidence from HITS-CLIP, PMID 23313552 (5):
C3orf36 CDKN2B DHCR24 MGRN1 NSD1

Weak evidence from HITS-CLIP, PMID 23824327 (5):
SUB1, B3GALT5, DNAH17, SLC5A7, GABRB2

Weak evidence from HITS-CLIP, PMID 27418678 (2):
- LRTM2 (leucine rich repeat transmembrane protein 2)
- THRB (thyroid hormone receptor beta)

Weak evidence from PAR-CLIP, HITS-CLIP, PMID 21572407 (1):
ITGA1

Weak evidence from PAR-CLIP, PMID 20371350 (2):
LRRC58 SLC71A1

Weak evidence from PAR-CLIP, PMID 21572407 (9):
KATNAL1, GTPBP2, GPBP1L1, RAP2C, SLC7A2, GOLIM4, HOXA5, FGFRL1, CAMSAP2

Weak evidence from PAR-CLIP, PMID 22012620 (4):
ESCO2, LRPAP1, RABGAP1, SPIN4

Weak evidence from PAR-CLIP, PMID 22100165 (7):
CCDC88C, H2BC8, LRIT3, PIP4K2C, PRSS12, TRIM13, TSPAN14

Weak evidence from PAR-CLIP, PMID 22291592 (2):
- ANG (angiogenin)
- MATCAP2 (microtubule associated tyrosine carboxypeptidase 2)

Weak evidence from PAR-CLIP, PMID 23446348 (6):
ARPP19, MAP7D1, SH3BP4, SLC46A1, YWHAZ, ZNF652

Weak evidence from PAR-CLIP, PMID 23592263 (9):
SCD, CDKN1A, FAM199X, YY1, NIN, LONRF1, FOXN3, PLEC, UBE2Q1

Weak evidence from PAR-CLIP, PMID 24398324 (2):
ZNG1A, ZNG1E

Weak evidence from PAR-CLIP, PMID 26701625 (7):
GET3, VPS35, SHANK3, MAFK, RBCK1, UBE2Z, AFMID

microRNA: hsa-miR-4658
